Organism: Escherichia coli K-12
EC: 3.2.1.20

## Function
Involved in catalytic activity. May play a role in regulating the intracellular level of maltotriose. Cleaves glucose from the reducing end of maltotriose and longer maltodextrins with a chain length of up to 7 glucose units.

## Reactions catalysed
Sucrose + Water <=> D-Fructose + D-Glucose
Maltotriose + Water => D-Maltose + D-Glucose

Enzyme or complex: maltodextrin glucosidase (Maltodextrin glucosidase, malZ, UniProt P21517)